Pathway figure: BMP signalling utilises canonical Smad dependant pathways and non-canonical Smad-independent pathways
Paper: Bone morphogenetic proteins, breast cancer, and bone metastases: striking the right balance. Catherine Zabkiewicz, et al. Endocr Relat Cancer. 2017 Oct;24(10):R349-R366. PMC5574206, F1
Text mining of the figure suggests these Homo sapiens genes: BAMBI, XIAP, NEDD4, SMURF1, RNF11
Text mining of the figure suggests these Mus musculus genes: Bambi, Xiap, Nedd4, Smurf1, Rnf11, Smad4

Caption: BMP signalling utilises canonical Smad dependant pathways and non-canonical Smad-independent pathways. According to combination and sequence of receptor complex formation or recruitment if the BMP ligand (two tone sphere) binds to a preformed heteromeric receptor complex this results in Smad dependant signalling. The Smad 1/5/8 complex binds to Smad 4 and translocates to the nucleus whereby they interact with transcription factors, or directly binding to DNA to regulate gene transcription. If the BMP binds to a type I receptor and recruits the type 2 receptor to the complex, Smad-independent signalling results. There are multiple levels of regulation, including inhibitory Smads 6 and 7 (I-Smads), pseudoreceptors lacking the serine/threonine kinase domain (BAMBI), ubiquitination and degradation (Smurf/Nedd4/RNF11) and target gene transcription of negative regulators (such as the BMP antagonists) functioning as negative feedback. There are myriad other BMP target genes in breast cancer such as ID1, Snail, Zeb1, p21, PTEN, MMPs and ER that affect cancer cell functions. The figure was made with pathway builder tools from www.proteinlounge.com. A full colour version of the figure is available at http://dx.doi.org/10.1530/ERC-17-0139
